Organism: Homo sapiens
Source: GO Intercell, mainclass

Members (76):
1. ADIPOQ, AIMP1, AMELX, ANGPTL3, APP, AREG, BMP10, BMP2, C17orf99, C3, CD274, CD40LG, CD80, CD86, CLU, COLEC10, CRIPTO, CRIPTO3, CRLF1, CSPG5, CX3CL1, CXCL10, CXCL12, CXCL9, DPP4, EFNA5, EPO, F2, FASLG, FGF10, FGF22, FGF8, FLT3LG, GFRAL, GREM1, HBEGF, HLA-C, HLA-E, HMGB1, HSP90AB1, ICOSLG, IL12B, IL13, IL17A, IL27, LGALS3, LRPAP1, LRRC32, MICA, MIF
2. NDP, NECTIN2, NRROS, PDGFA, PDGFB, PDGFC, PLAU, PVR, SEMA7A, SHH, TGFA, TGFB1, TNF, TNFRSF14, TNFSF18, TNFSF4, ULBP1, ULBP2, VEGFA, WNT1, WNT3A, WNT4, WNT5A, WNT5B, WNT6, WNT7A

Category: membrane ligands